Ligand: JMV431
Type: peptide

Targets:
1. NTS1 receptor [NTSR1] (agonist, full agonist; pKi 5.3; human; PMID 11723247)
2. NTS2 receptor [NTSR2] (agonist, full agonist; pKd 7.0; human; PMID 11723247)